Pathway figure: Rapid Prediction of Bacterial Heterotrophic Fluxomics Using Machine Learning and Constraint Programming
Paper: Rapid Prediction of Bacterial Heterotrophic Fluxomics Using Machine Learning and Constraint Programming. Stephen Gang Wu, et al. PLoS Comput Biol. 2016 Apr;12(4):e1004838. PMC4836714, Fig 1

Caption: The central carbon metabolic pathway is simplified into 29 fluxes, used as the outputs of our model.
